Regulator: risperidone
Type: chemical
Organism: Homo sapiens
Identifier: CHEBI:8871

Targets:
- risperidone (chemical) down-regulates the activity of HRH1 by chemical inhibition. PMID 8935801
- risperidone (chemical) down-regulates the activity of HTR1A by chemical inhibition. PMID 8935801, PMID 9760039
- risperidone (chemical) down-regulates the activity of HTR1B by chemical inhibition. PMID 8935801
- risperidone (chemical) down-regulates the activity of HTR1D by chemical inhibition. PMID 8935801
- risperidone (chemical) down-regulates the activity of HTR1E by chemical inhibition. PMID 8935801
- risperidone (chemical) down-regulates the activity of HTR1F by chemical inhibition. PMID 8935801
- risperidone (chemical) down-regulates the activity of HTR2A by chemical inhibition. PMID 8935801